Reaction: dimethylallyl-diphosphate:umbelliferone 6-dimethylallyltransferase
KEGG reaction R08996

Equation:
Umbelliferone + Dimethylallyl diphosphate <=> Demethylsuberosin + Diphosphate

Compounds:
- Diphosphate (C00013, H4P2O7)
- Dimethylallyl diphosphate (C00235, C5H12O7P2)
- Umbelliferone (C09315, C9H6O3)
- Demethylsuberosin (C18083, C14H14O3)

Pathways:
- Biosynthesis of various plant secondary metabolites (map00999)
- Biosynthesis of secondary metabolites (map01110)

Enzymes:
- umbelliferone 6-dimethylallyltransferase (EC 2.5.1.139)

Orthologs:
- umbelliferone 6-dimethylallyltransferase (PT, K21588)

Comment:
- umbelliferone 6-prenyltransferase

Cross-references:
- RHEA: 51871
